Reaction: L-Proline + NADP+ <-> H+ + NADPH + 1-Pyrroline-2-carboxylate (SABIO-RK)

Agrobacterium tumefaciens: 1-pyrroline-2-carboxylate reductase [NAD(P)H] (EC 1.5.1.49), Atu4676 (Q7CVK1). Source: Prediction and characterization of enzymatic activities guided by sequence similarity and genome neighborhood networks (PMID 24980702).
  1-Pyrroline-2-carboxylate + H+ + NADPH => L-Proline + NADP+; recombinant; pH 7.6, 25 °C; Km(1-Pyrroline-2-carboxylate) 0.00033 ± 4e-05 M, kcat 32 ± 1 s^-1, concentration(NADPH) 0.00016 M, kcat/Km(1-Pyrroline-2-carboxylate) 9.9e+04 M^-1 s^-1
Azospirillum brasilense: pyrroline-2-carboxylate reductase (EC 1.5.1.1).
  L-Proline + NADP+ => 1-Pyrroline-2-carboxylate + NADPH + H+; rate law Michaelis-Menten; recombinant; pH 10.5, 30 °C; kcat/Km(L-Proline) 1083 ± 61.67 M^-1 s^-1, concentration(L-Proline) 0 to 0.01 M, concentration(NADP+) 0.0015 M, Km(L-Proline) 0.00363 ± 0.00031 M, kcat 3.917 ± 0.1167 s^-1
Azospirillum brasilense: pyrroline-2-carboxylate reductase (EC 1.5.1.1), lhpI (V5YW53). Source: Identification and characterization of trans-3-hydroxy-l-proline dehydratase and Δ(1)-pyrroline-2-carboxylate reductase involved in trans-3-hydroxy-l-proline metabolism of bacteria (PMID 24649405).
  NADPH + 1-Pyrroline-2-carboxylate + H+ => NADP+ + L-Proline; rate law Michaelis-Menten; recombinant; pH 6.5, 30 °C; Km(1-Pyrroline-2-carboxylate) 0.000628 ± 4.5e-05 M, concentration(NADPH) 0.00015 M, kcat/Km(1-Pyrroline-2-carboxylate) 8.35e+05 ± 2.333e+04 M^-1 s^-1, concentration(1-Pyrroline-2-carboxylate) 0 to 0.01 M, kcat 523.3 ± 21.67 s^-1
Bacillus cereus: 1-pyrroline-2-carboxylate reductase [NAD(P)H] (EC 1.5.1.49), arcB (Q63FA5). Source: Prediction and characterization of enzymatic activities guided by sequence similarity and genome neighborhood networks (PMID 24980702).
  NADPH + H+ + 1-Pyrroline-2-carboxylate => L-Proline + NADP+; recombinant; pH 7.6, 25 °C; concentration(NADPH) 0.00016 M, kcat 5.8 s^-1
Bacillus cereus: 1-pyrroline-2-carboxylate reductase [NAD(P)H] (EC 1.5.1.49), BCE_0995 (Q73CR9). Source: Prediction and characterization of enzymatic activities guided by sequence similarity and genome neighborhood networks (PMID 24980702).
  NADPH + 1-Pyrroline-2-carboxylate + H+ => NADP+ + L-Proline; recombinant; pH 7.6, 25 °C; kcat 15 ± 1 s^-1, Km(1-Pyrroline-2-carboxylate) 0.0011 ± 0.0003 M, kcat/Km(1-Pyrroline-2-carboxylate) 1.3e+04 M^-1 s^-1, concentration(NADPH) 0.00016 M
Bacillus cereus: 1-pyrroline-2-carboxylate reductase [NAD(P)H] (EC 1.5.1.49), BC_0906 (Q81HB0). Source: Prediction and characterization of enzymatic activities guided by sequence similarity and genome neighborhood networks (PMID 24980702).
  H+ + 1-Pyrroline-2-carboxylate + NADPH => L-Proline + NADP+; recombinant; pH 7.6, 25 °C; concentration(NADPH) 0.00016 M, kcat/Km(1-Pyrroline-2-carboxylate) 3.1e+04 M^-1 s^-1, Km(1-Pyrroline-2-carboxylate) 0.00047 ± 0.0001 M, kcat 15 ± 1 s^-1
Bacillus thuringiensis: 1-pyrroline-2-carboxylate reductase [NAD(P)H] (EC 1.5.1.49), arcB (Q6HMS8). Source: Prediction and characterization of enzymatic activities guided by sequence similarity and genome neighborhood networks (PMID 24980702).
  NADPH + 1-Pyrroline-2-carboxylate + H+ => L-Proline + NADP+; recombinant; pH 7.6, 25 °C; Km(1-Pyrroline-2-carboxylate) 0.0034 ± 0.0009 M, kcat 11 ± 1 s^-1, kcat/Km(1-Pyrroline-2-carboxylate) 3100 M^-1 s^-1, concentration(NADPH) 0.00016 M
Burkholderia ambifaria: 1-pyrroline-2-carboxylate reductase [NAD(P)H] (EC 1.5.1.49), Bamb_3766 (Q0B953). Source: Prediction and characterization of enzymatic activities guided by sequence similarity and genome neighborhood networks (PMID 24980702).
  1-Pyrroline-2-carboxylate + NADPH + H+ => NADP+ + L-Proline; recombinant; pH 7.6, 25 °C; Km(1-Pyrroline-2-carboxylate) 0.0016 ± 0.0002 M, kcat 106 ± 4 s^-1, kcat/Km(1-Pyrroline-2-carboxylate) 6.4e+04 M^-1 s^-1, concentration(NADPH) 0.00016 M
Burkholderia ambifaria: 1-pyrroline-2-carboxylate reductase [NAD(P)H] (EC 1.5.1.49), Bamb_3547 (Q0B9S2). Source: Prediction and characterization of enzymatic activities guided by sequence similarity and genome neighborhood networks (PMID 24980702).
  1-Pyrroline-2-carboxylate + H+ + NADPH => NADP+ + L-Proline; recombinant; pH 7.6, 25 °C; kcat 54 ± 13 s^-1, concentration(NADPH) 0.00016 M, Km(1-Pyrroline-2-carboxylate) 0.0094 ± 0.004 M, kcat/Km(1-Pyrroline-2-carboxylate) 5700 M^-1 s^-1
Burkholderia multivorans: 1-pyrroline-2-carboxylate reductase [NAD(P)H] (EC 1.5.1.49), ocd (A9AKH1). Source: Prediction and characterization of enzymatic activities guided by sequence similarity and genome neighborhood networks (PMID 24980702).
  1-Pyrroline-2-carboxylate + H+ + NADPH => L-Proline + NADP+; recombinant; pH 7.6, 25 °C; Km(1-Pyrroline-2-carboxylate) 0.004 ± 0.002 M, kcat/Km(1-Pyrroline-2-carboxylate) 6400 M^-1 s^-1, concentration(NADPH) 0.00016 M, kcat 25 ± 6 s^-1
Burkholderia multivorans: 1-pyrroline-2-carboxylate reductase [NAD(P)H] (EC 1.5.1.49), ybiC (A9ALD3). Source: Prediction and characterization of enzymatic activities guided by sequence similarity and genome neighborhood networks (PMID 24980702).
  H+ + NADPH + 1-Pyrroline-2-carboxylate => L-Proline + NADP+; recombinant; pH 7.6, 25 °C; kcat/Km(1-Pyrroline-2-carboxylate) 4400 M^-1 s^-1, Km(1-Pyrroline-2-carboxylate) 0.0074 ± 0.001 M, concentration(NADPH) 0.00016 M, kcat 33 ± 2 s^-1
Burkholderia pseudomallei: 1-pyrroline-2-carboxylate reductase [NAD(P)H] (EC 1.5.1.49), Q3JFG0. Source: Prediction and characterization of enzymatic activities guided by sequence similarity and genome neighborhood networks (PMID 24980702).
  1-Pyrroline-2-carboxylate + NADPH + H+ => NADP+ + L-Proline; recombinant; pH 7.6, 25 °C; Km(1-Pyrroline-2-carboxylate) 0.00064 ± 0.0001 M, kcat/Km(1-Pyrroline-2-carboxylate) 1.2e+04 M^-1 s^-1, concentration(NADPH) 0.00016 M, kcat 7.8 ± 0.5 s^-1
Burkholderia thailandensis: 1-pyrroline-2-carboxylate reductase [NAD(P)H] (EC 1.5.1.49), BTH_II1457 (Q2T596). Source: Prediction and characterization of enzymatic activities guided by sequence similarity and genome neighborhood networks (PMID 24980702).
  NADPH + H+ + 1-Pyrroline-2-carboxylate => NADP+ + L-Proline; recombinant; pH 7.6, 25 °C; kcat/Km(1-Pyrroline-2-carboxylate) 1.9e+05 M^-1 s^-1, kcat 73 ± 2 s^-1, Km(1-Pyrroline-2-carboxylate) 0.00039 ± 5e-05 M, concentration(NADPH) 0.00016 M
Colwellia psychrerythraea: 1-pyrroline-2-carboxylate reductase [NAD(P)H] (EC 1.5.1.49).
  1-Pyrroline-2-carboxylate + NADPH + H+ => NADP+ + L-Proline; rate law Michaelis-Menten; recombinant; pH 6.5, 30 °C; kcat/Km(1-Pyrroline-2-carboxylate) 2.117e+04 ± 33.33 M^-1 s^-1, concentration(NADPH) 0.00015 M, Km(1-Pyrroline-2-carboxylate) 0.0059 ± 0.00036 M, kcat 124.5 ± 7.833 s^-1, concentration(1-Pyrroline-2-carboxylate) 0 to 0.01 M
Colwellia psychrerythraea: 1-pyrroline-2-carboxylate reductase [NAD(P)H] (EC 1.5.1.49), lhpI (Q485R8). Source: Identification and characterization of trans-3-hydroxy-l-proline dehydratase and Δ(1)-pyrroline-2-carboxylate reductase involved in trans-3-hydroxy-l-proline metabolism of bacteria (PMID 24649405).
  L-Proline + NADP+ => H+ + 1-Pyrroline-2-carboxylate + NADPH; rate law Michaelis-Menten; recombinant; pH 10.5, 30 °C; kcat/Km(L-Proline) 59.5 ± 1.5 M^-1 s^-1, kcat 1.088 ± 0.115 s^-1, concentration(NADP+) 0.0015 M, Km(L-Proline) 0.0183 ± 0.0024 M, concentration(L-Proline) 0 to 0.01 M
Colwellia psychrerythraea: 1-pyrroline-2-carboxylate reductase [NAD(P)H] (EC 1.5.1.49), lhpI (Q485R8). Source: Prediction and characterization of enzymatic activities guided by sequence similarity and genome neighborhood networks (PMID 24980702).
  1-Pyrroline-2-carboxylate + H+ + NADPH => L-Proline + NADP+; recombinant; pH 7.6, 25 °C; kcat/Km(1-Pyrroline-2-carboxylate) 2e+04 M^-1 s^-1, concentration(NADPH) 0.00016 M, kcat 35 ± 0.8 s^-1, Km(1-Pyrroline-2-carboxylate) 0.0018 ± 0.0002 M
Paracoccus denitrificans: 1-pyrroline-2-carboxylate reductase [NAD(P)H] (EC 1.5.1.49), Pden_1185 (A1B196). Source: Prediction and characterization of enzymatic activities guided by sequence similarity and genome neighborhood networks (PMID 24980702).
  H+ + 1-Pyrroline-2-carboxylate + NADPH => L-Proline + NADP+; recombinant; pH 7.6, 25 °C; kcat 260 ± 20 s^-1, concentration(NADPH) 0.00016 M, Km(1-Pyrroline-2-carboxylate) 0.0031 ± 0.0007 M, kcat/Km(1-Pyrroline-2-carboxylate) 8.5e+04 M^-1 s^-1
Pseudomonas aeruginosa: Delta1-piperideine-2-carboxylate reductase (EC 1.5.1.21), lhpD (Q9I492). Source: Identification and characterization of trans-3-hydroxy-l-proline dehydratase and Δ(1)-pyrroline-2-carboxylate reductase involved in trans-3-hydroxy-l-proline metabolism of bacteria (PMID 24649405).
  NADPH + 1-Pyrroline-2-carboxylate + H+ => NADP+ + L-Proline; rate law Michaelis-Menten; recombinant; pH 7, 30 °C; Km(1-Pyrroline-2-carboxylate) 0.000447 ± 4e-05 M, kcat/Km(1-Pyrroline-2-carboxylate) 9.333e+04 ± 3667 M^-1 s^-1, kcat 41.67 ± 2 s^-1, concentration(1-Pyrroline-2-carboxylate) 0 to 0.01 M, concentration(NADPH) 0.00015 M
  NADP+ + L-Proline => H+ + NADPH + 1-Pyrroline-2-carboxylate; rate law Michaelis-Menten; recombinant; pH 10, 30 °C; kcat/Km(L-Proline) 185 ± 5 M^-1 s^-1, Km(L-Proline) 0.0185 ± 0.0021 M, concentration(NADP+) 0.0015 M, concentration(L-Proline) 0 to 0.01 M, kcat 3.417 ± 0.3 s^-1
Pseudomonas aeruginosa: 1-pyrroline-2-carboxylate reductase [NAD(P)H] (EC 1.5.1.49), lhpD (Q9I492). Source: Prediction and characterization of enzymatic activities guided by sequence similarity and genome neighborhood networks (PMID 24980702).
  1-Pyrroline-2-carboxylate + H+ + NADPH => NADP+ + L-Proline; recombinant; pH 7.6, 25 °C; kcat 1.6 ± 0.05 s^-1, Km(1-Pyrroline-2-carboxylate) 0.00041 ± 6e-05 M, concentration(NADPH) 0.00016 M, kcat/Km(1-Pyrroline-2-carboxylate) 3900 M^-1 s^-1
Pseudomonas fluorescens: 1-pyrroline-2-carboxylate reductase [NAD(P)H] (EC 1.5.1.49), PFL_3547 (Q4KAT3). Source: Prediction and characterization of enzymatic activities guided by sequence similarity and genome neighborhood networks (PMID 24980702).
  H+ + NADPH + 1-Pyrroline-2-carboxylate => L-Proline + NADP+
  values for wildtype, pH 7.6, 25.0 °C: Km(1-Pyrroline-2-carboxylate) 0.0011 M, kcat(1-Pyrroline-2-carboxylate) 20 s^-1, kcat/Km(1-Pyrroline-2-carboxylate) 1.8e+04 M^-1 s^-1, kcat/Km(1-Pyrroline-2-carboxylate) 2300 M^-1 s^-1
Pseudomonas fluorescens: 1-pyrroline-2-carboxylate reductase [NAD(P)H] (EC 1.5.1.49), PFL_1416 (Q4KGT8). Source: Prediction and characterization of enzymatic activities guided by sequence similarity and genome neighborhood networks (PMID 24980702).
  1-Pyrroline-2-carboxylate + NADPH + H+ => L-Proline + NADP+; recombinant; pH 7.6, 25 °C; concentration(NADPH) 0.00016 M, kcat/Km(1-Pyrroline-2-carboxylate) 1.8e+04 M^-1 s^-1, kcat 20 ± 0.8 s^-1, Km(1-Pyrroline-2-carboxylate) 0.0011 ± 0.0002 M
Rhodobacter sphaeroides: 1-pyrroline-2-carboxylate reductase [NAD(P)H] (EC 1.5.1.49).
  H+ + 1-Pyrroline-2-carboxylate + NADPH => NADP+ + L-Proline; recombinant; pH 7.6, 25 °C; kcat/Km(1-Pyrroline-2-carboxylate) 1.5e+05 M^-1 s^-1, concentration(NADPH) 0.00016 M, kcat 66 ± 4 s^-1, Km(1-Pyrroline-2-carboxylate) 0.00043 ± 9e-05 M
Roseobacter denitrificans: 1-pyrroline-2-carboxylate reductase [NAD(P)H] (EC 1.5.1.49), RD1_0323 (Q16D96). Source: Prediction and characterization of enzymatic activities guided by sequence similarity and genome neighborhood networks (PMID 24980702).
  1-Pyrroline-2-carboxylate + H+ + NADPH => L-Proline + NADP+; recombinant; pH 7.6, 25 °C; concentration(NADPH) 0.00016 M, kcat/Km(1-Pyrroline-2-carboxylate) 5.6e+04 M^-1 s^-1, kcat 15 ± 1 s^-1, Km(1-Pyrroline-2-carboxylate) 0.00027 ± 7e-05 M
Shewanella loihica: 1-pyrroline-2-carboxylate reductase [NAD(P)H] (EC 1.5.1.49), Shew_2955 (A3QH73). Source: Prediction and characterization of enzymatic activities guided by sequence similarity and genome neighborhood networks (PMID 24980702).
  H+ + NADPH + 1-Pyrroline-2-carboxylate => L-Proline + NADP+; recombinant; pH 7.6, 25 °C; kcat/Km(1-Pyrroline-2-carboxylate) 4300 M^-1 s^-1, concentration(NADPH) 0.00016 M, Km(1-Pyrroline-2-carboxylate) 0.0016 ± 0.0006 M, kcat 6.7 ± 0.7 s^-1
Silicibacter pomeroyi: 1-pyrroline-2-carboxylate reductase [NAD(P)H] (EC 1.5.1.49), SPO3821 (Q5LLV0). Source: Prediction and characterization of enzymatic activities guided by sequence similarity and genome neighborhood networks (PMID 24980702).
  H+ + NADPH + 1-Pyrroline-2-carboxylate => L-Proline + NADP+; recombinant; pH 7.6, 25 °C; kcat/Km(1-Pyrroline-2-carboxylate) 4.3e+04 M^-1 s^-1, Km(1-Pyrroline-2-carboxylate) 0.003 ± 0.0009 M, kcat 130 ± 20 s^-1, concentration(NADPH) 0.00016 M
Sulfitobacter sp.: 1-pyrroline-2-carboxylate reductase [NAD(P)H] (EC 1.5.1.49). Source: Prediction and characterization of enzymatic activities guided by sequence similarity and genome neighborhood networks (PMID 24980702).
  1-Pyrroline-2-carboxylate + NADPH + H+ => L-Proline + NADP+; recombinant; pH 7.6, 25 °C; concentration(NADPH) 0.00016 M, kcat/Km(1-Pyrroline-2-carboxylate) 3.2e+04 M^-1 s^-1, Km(1-Pyrroline-2-carboxylate) 0.0012 ± 0.0004 M, kcat 39 ± 4 s^-1
  H+ + NADPH + 1-Pyrroline-2-carboxylate => L-Proline + NADP+; recombinant; pH 7.6, 25 °C; kcat/Km(1-Pyrroline-2-carboxylate) 6700 M^-1 s^-1, Km(1-Pyrroline-2-carboxylate) 0.001 ± 0.0003 M, kcat 6.8 ± 0.7 s^-1, concentration(NADPH) 0.00016 M